NHA1 (SGD:S000004128)
GO-CAM causal activity model. Organism: Saccharomyces cerevisiae S288C.

Annotated activities:
- NHA1 acts in sodium ion export across plasma membrane [mutant phenotype: PMID 9802016]
- NHA1 acts in intracellular potassium ion homeostasis [mutant phenotype: PMID 16402204]
- NHA1 acts in response to osmotic stress [mutant phenotype: PMID 16402204]
- NHA1 acts in potassium ion export across plasma membrane [mutant phenotype: PMID 9802016]
- NHA1 acts in intracellular monoatomic cation homeostasis [mutant phenotype: PMID 9802016]
- NHA1 has sodium:proton antiporter activity [direct assay: PMID 15950597]
Other statements:
- NHA1 (located in endoplasmic reticulum) [high throughput direct assay: PMID 26928762]
- NHA1 (located in membrane raft) [direct assay: PMID 19254924]
- NHA1 (located in plasma membrane) [direct assay: PMID 9802016]